Curated chemical-gene interactions, Comparative Toxicogenomics Database
Organism: organism not stated

The compound affects the expression of protein:
- CCNA2, CCNB1, CCND1, CCND2, CCND3, CDK2 (PMID 21750178)

The compound results in decreased activity of protein:
- NDRG1, TOP2A (PMID 21750178)

Compound: di-2-pyridylketone-4,4-dimethyl-3-thiosemicarbazone (MeSH C539263)
